hPMSCs inhibit the expression of PD-1 in CD4+IL-10+ T cells and mitigate liver damage in a GVHD mouse model by regulating the crosstalk between Nrf2 and NFKB signaling pathway
hPMSCs inhibit the expression of PD-1 in CD4+IL-10+ T cells and mitigate liver damage in a GVHD mouse model by regulating the crosstalk between Nrf2 and NF-κB signaling pathway. Aiping Zhang, et al. Stem Cell Res Ther. 2021;12:368. PMC8240402, F8

Summary of hPMSC-mediated PD-1 expression on CD4+IL-10+ T cells and mitigation of liver damage in GVHD model mice. The oxidative stress aggravated during GVHD and indirectly induced by the imbalance in the percentage of CD4+IL-10+T cells and the expression of PD-1 on CD4+IL-10+T cells. These factors elicited the inflammatory and redox response in the GVHD liver and resulted in the occurrence of liver damage. The hPMSCs can enhance Nrf2 activation and attenuate the activation of NF-κB, which reduces the oxidative stress and increase the percentage of CD4+IL-10+T cells by suppressing the CD4+IL-10+T cell apoptosis induced by PD-1 in CD4+IL-10+T cells. Both effects reduce the inflammatory and redox responses, further alleviating the liver damage observed in GVHD mice

Possible Homo sapiens genes, matched automatically to the figure's text: PDCD1, RPL17, NFKB1, MSC, SLC25A37, GABPA, NFE2L2
